Organism: Homo sapiens
Source: miRTarBase
Content: experimentally tested microRNA to target interactions; genes are those of the organism named

Weak evidence from HITS-CLIP, PMID 19536157 (6):
- GOLGA7B (golgin A7 family member B)
- PIGO (phosphatidylinositol glycan anchor biosynthesis class O)
- EID1 (EP300 interacting inhibitor of differentiation 1)
- ESM1 (endothelial cell specific molecule 1)
- ACIN1 (apoptotic chromatin condensation inducer 1)
- SRF (serum response factor)

Weak evidence from HITS-CLIP, PMID 23313552 (6):
GOLGA1 SLC7A11 TM4SF1 KHDC4 AAR2 NAIF1

Weak evidence from HITS-CLIP, PMID 23824327 (15):
- ARRB1 (arrestin beta 1)
- ATP6AP2 (ATPase H+ transporting accessory protein 2)
- CYBB (cytochrome b-245 beta chain)
- FAM86C1P (family with sequence similarity 86 member C1, pseudogene)
- FGD1 (FYVE, RhoGEF and PH domain containing 1)
- FOXK1 (forkhead box K1)
- KIRREL1 (kirre like nephrin family adhesion molecule 1)
- NFASC (neurofascin)
- PHF19 (PHD finger protein 19)
- PNMA8B (PNMA family member 8B)
- SCN2B (sodium voltage-gated channel beta subunit 2)
- SLC26A9 (solute carrier family 26 member 9)
- TMEM245 (transmembrane protein 245)
- TRIM14 (tripartite motif containing 14)
- UBN2 (ubinuclein 2)

Weak evidence from PAR-CLIP, PMID 20371350 (4):
CHST15 FADS6 PTP4A2 ZNF449

Weak evidence from PAR-CLIP, PMID 21572407 (1):
- ZC3HAV1 (zinc finger CCCH-type containing, antiviral 1)

Weak evidence from PAR-CLIP, PMID 22012620 (4):
- ARL9 (ARF like GTPase 9)
- CD226 (CD226 molecule)
- ISLR2 (immunoglobulin superfamily containing leucine rich repeat 2)
- ZSCAN16 (zinc finger and SCAN domain containing 16)

Weak evidence from PAR-CLIP, PMID 22291592 (2):
- ATG7 (autophagy related 7)
- MAF (MAF bZIP transcription factor)

Weak evidence from PAR-CLIP, PMID 23446348 (5):
ZSCAN25, E2F7, EDEM3, DNAAF2, FLOT1

Weak evidence from PAR-CLIP, PMID 23592263 (4):
- ARL5C (ARF like GTPase 5C)
- GCDH (glutaryl-CoA dehydrogenase)
- PNPLA6 (patatin like domain 6, lysophospholipase)
- SMIM12 (small integral membrane protein 12)

Weak evidence from PAR-CLIP, PMID 26701625 (1):
BBC3

microRNA: hsa-miR-4640-3p
